Targets of PHO2
Saccharomyces cerevisiae S288C, Saccharomyces Genome Database

Regulator gene: YDL106C, Pho2p

Targets (142):
- YNCD0021C (tE(CUC)D), tRNA-Glu: chromatin immunoprecipitation-chip
- YNCN0009W (tP(UGG)N1), tRNA-Pro: chromatin immunoprecipitation-chip
- YNCD0022C (tV(CAC)D), tRNA-Val: chromatin immunoprecipitation-chip
- SUP8 (tY(GUA)M2), tRNA-Tyr: chromatin immunoprecipitation-chip
- ADE1 (YAR015W), phosphoribosylaminoimidazolesuccinocarboxamide synthase: microarray RNA expression level
- KIN3 (YAR018C), serine/threonine protein kinase KIN3: microarray RNA expression level
- PHO11 (YAR071W), acid phosphatase PHO11: microarray RNA expression level
- HOI1 (YBL086C), lipid homeostasis maintenance protein HOI1: chromatin immunoprecipitation-chip, cellular response to heat
- RTG3 (YBL103C), Rtg3p: chromatin immunoprecipitation-chip, cellular response to heat
- TCM62 (YBR044C), Tcm62p: chromatin immunoprecipitation-chip
- RPS11B (YBR048W), 40S ribosomal protein uS17 RPS11B: chromatin immunoprecipitation-chip
- HSP26 (YBR072W), chaperone protein HSP26: chromatin immunoprecipitation-chip, cellular response to heat
- YBR085C-A, uncharacterized protein: chromatin immunoprecipitation-chip
- PHO5 (YBR093C), acid phosphatase PHO5: microarray RNA expression level
- CMD1 (YBR109C), calmodulin: chromatin immunoprecipitation-chip, cellular response to heat
- ADH5 (YBR145W), alcohol dehydrogenase ADH5: chromatin immunoprecipitation-chip, cellular response to heat
- RPS9B (YBR189W), 40S ribosomal protein uS4 RPS9B: chromatin immunoprecipitation-chip, cellular response to heat
- AAG1 (YBR238C), TORC1-signaling effector AAG1: chromatin immunoprecipitation-chip
- PHO89 (YBR296C), Pho89p: microarray RNA expression level
- HIS4 (YCL030C), trifunctional histidinol dehydrogenase/phosphoribosyl-AMP cyclohydrolase/phosphoribosyl-ATP diphosphatase: chromatin immunoprecipitation-chip; microarray RNA expression level
- CHA1 (YCL064C), L-serine/L-threonine ammonia-lyase CHA1: microarray RNA expression level
- HSP30 (YCR021C), Hsp30p: chromatin immunoprecipitation-chip
- PSA1 (YDL055C), mannose-1-phosphate guanylyltransferase: chromatin immunoprecipitation-chip, cellular response to heat
- USO1 (YDL058W), Uso1p: chromatin immunoprecipitation-chip
- RAD59 (YDL059C), Rad59p: chromatin immunoprecipitation-chip
- BRE1 (YDL074C), E3 ubiquitin-protein ligase BRE1: chromatin immunoprecipitation-chip, cellular response to heat
- SHS1 (YDL225W), septin SHS1: chromatin immunoprecipitation-chip
- GCS1 (YDL226C), GTPase-activating protein GCS1: chromatin immunoprecipitation-chip
- RPS13 (YDR064W), 40S ribosomal protein uS15 RPS13: chromatin immunoprecipitation-chip
- SED1 (YDR077W), Sed1p: chromatin immunoprecipitation-chip
- DNF2 (YDR093W), aminophospholipid-translocating P4-type ATPase DNF2: chromatin immunoprecipitation-chip, cellular response to heat
- RNH202 (YDR279W), Rnh202p: chromatin immunoprecipitation-chip
- PHM6 (YDR281C), Phm6p: microarray RNA expression level
- PFU1 (YDR306C), Pfu1p: chromatin immunoprecipitation-chip
- PMT7 (YDR307W), putative dolichyl-phosphate-mannose--protein mannosyltransferase: chromatin immunoprecipitation-chip
- SUM1 (YDR310C), Sum1p: chromatin immunoprecipitation-chip, cellular response to heat
- HPT1 (YDR399W), hypoxanthine phosphoribosyltransferase: microarray RNA expression level
- SIT1 (YEL065W), siderophore transporter: chromatin immunoprecipitation-chip, cellular response to heat
- PRP22 (YER013W), DEAH-box ATP-dependent RNA helicase PRP22: chromatin immunoprecipitation-chip
- ACA1 (YER045C), Aca1p: chromatin immunoprecipitation-chip
- SPO73 (YER046W), Spo73p: chromatin immunoprecipitation-chip
- ISD11 (YER048W-A), Isd11p: chromatin immunoprecipitation-chip
- HIS1 (YER055C), ATP phosphoribosyltransferase: microarray RNA expression level
- FCY2 (YER056C), purine-cytosine permease: microarray RNA expression level
- CEM1 (YER061C), fatty acid synthase CEM1: microarray RNA expression level
- TDA2 (YER071C), Tda2p: chromatin immunoprecipitation-chip, cellular response to heat
- VTC1 (YER072W), Vtc1p: microarray RNA expression level
- VTC2 (YFL004W), vacuolar transporter chaperone: microarray RNA expression level
- STE2 (YFL026W), alpha-factor pheromone receptor STE2: chromatin immunoprecipitation-chip, cellular response to heat
- FAR7 (YFR008W), Far7p: chromatin immunoprecipitation-chip, cellular response to heat
- HIS2 (YFR025C), histidinol-phosphatase: chromatin immunoprecipitation-chip, cellular response to heat
- ERG26 (YGL001C), sterol-4-alpha-carboxylate 3-dehydrogenase (decarboxylating): chromatin immunoprecipitation-chip
- CWH41 (YGL027C), mannosyl-oligosaccharide glucosidase: chromatin immunoprecipitation-chip, cellular response to heat
- ADE5,7 (YGL234W), bifunctional aminoimidazole ribotide synthase/glycinamide ribotide synthase: microarray RNA expression level
- MDR1 (YGR100W), GTPase-activating protein MDR1: chromatin immunoprecipitation-chip, cellular response to heat
- GTF1 (YGR102C), glutamyl-tRNA(Gln) amidotransferase subunit F: chromatin immunoprecipitation-chip, cellular response to heat
- NOP7 (YGR103W), mRNA-binding ribosome synthesis protein NOP7: chromatin immunoprecipitation-chip, cellular response to heat
- TPO2 (YGR138C), spermine transporter: microarray RNA expression level
- TDH3 (YGR192C), glyceraldehyde-3-phosphate dehydrogenase (phosphorylating) TDH3: chromatin immunoprecipitation-chip
- YGR204C-A, uncharacterized protein: chromatin immunoprecipitation-chip
- ADE3 (YGR204W), trifunctional formate-tetrahydrofolate ligase/methenyltetrahydrofolate cyclohydrolase/methylenetetrahydrofolate dehydrogenase ADE3: microarray RNA expression level
- TDA10 (YGR205W), putative ATP-dependent kinase: chromatin immunoprecipitation-chip
- TIM10 (YHR005C-A), protein transporter TIM10: chromatin immunoprecipitation-chip, cellular response to heat
- SPL2 (YHR136C), Spl2p: microarray RNA expression level
- PHO12 (YHR215W), acid phosphatase PHO12: microarray RNA expression level
- SEC28 (YIL076W), coatomer subunit epsilon: chromatin immunoprecipitation-chip
- RCI37 (YIL077C), Rci37p: chromatin immunoprecipitation-chip
- HIS5 (YIL116W), histidinol-phosphate transaminase: microarray RNA expression level
- SIM1 (YIL123W), putative glucosidase SIM1: chromatin immunoprecipitation-chip
- SOA1 (YIL166C), Soa1p: chromatin immunoprecipitation-chip
- MSL1 (YIR009W), U2 snRNP complex subunit MSL1: chromatin immunoprecipitation-chip, cellular response to heat
- MRS1 (YIR021W), Mrs1p: chromatin immunoprecipitation-chip, cellular response to heat
- MAD3 (YJL013C), Mad3p: microarray RNA expression level
- YJL043W, uncharacterized protein: chromatin immunoprecipitation-chip, cellular response to heat
- ARG2 (YJL071W), acetyl-CoA:L-glutamate N-acetyltransferase: chromatin immunoprecipitation-chip, cellular response to heat
- PHO86 (YJL117W), Pho86p: microarray RNA expression level
- HSP150 (YJL159W), heat shock protein HSP150: chromatin immunoprecipitation-chip
- PIR5 (YJL160C), beta-1,3-glucan linked protein: chromatin immunoprecipitation-chip
- CAL4 (YJR011C), Cal4p: chromatin immunoprecipitation-chip
- GPI14 (YJR013W), glycosylphosphatidylinositol-alpha 1,4 mannosyltransferase I: chromatin immunoprecipitation-chip
- MDM35 (YKL053C-A), Mdm35p: chromatin immunoprecipitation-chip, cellular response to heat
- HSL1 (YKL101W), protein kinase HSL1: chromatin immunoprecipitation-chip
- APE1 (YKL103C), metalloaminopeptidase APE1: chromatin immunoprecipitation-chip
- URA1 (YKL216W), dihydroorotate dehydrogenase: microarray RNA expression level
- MTD1 (YKR080W), methylenetetrahydrofolate dehydrogenase (NAD(+)): microarray RNA expression level
- SOF1 (YLL011W), rRNA-processing protein SOF1: chromatin immunoprecipitation-chip, cellular response to heat
- BPT1 (YLL015W), ATP-binding cassette bilirubin transporter BPT1: chromatin immunoprecipitation-chip
- DPS1 (YLL018C), aspartate--tRNA ligase DPS1: chromatin immunoprecipitation-chip
- RIX7 (YLL034C), putative AAA family ATPase RIX7: microarray RNA expression level
- SHM2 (YLR058C), glycine hydroxymethyltransferase SHM2: microarray RNA expression level
- YLR156W, uncharacterized protein: microarray RNA expression level
- YLR159W, uncharacterized protein: microarray RNA expression level
- YLR161W, uncharacterized protein: microarray RNA expression level
- PBA1 (YLR199C), Pba1p: chromatin immunoprecipitation-chip, cellular response to heat
- YLR297W, uncharacterized protein: microarray RNA expression level
- RPL38 (YLR325C), 60S ribosomal protein eL38 RPL38: chromatin immunoprecipitation-chip, cellular response to heat
- ADE13 (YLR359W), adenylosuccinase ADE13: microarray RNA expression level
- URA4 (YLR420W), dihydroorotase: microarray RNA expression level
- SEN1 (YLR430W), DNA/RNA helicase SEN1: chromatin immunoprecipitation-chip
- LSM3 (YLR438C-A), U4/U6-U5 snRNP complex subunit LSM3: chromatin immunoprecipitation-chip
- CAR2 (YLR438W), ornithine-oxo-acid transaminase: chromatin immunoprecipitation-chip, cellular response to heat
- MRPL4 (YLR439W), mitochondrial 54S ribosomal protein uL29m MRPL4: chromatin immunoprecipitation-chip
- YLR466C-B: chromatin immunoprecipitation-chip, cellular response to heat
- PHO84 (YML123C), phosphate transporter PHO84: microarray RNA expression level
- HXT2 (YMR011W), hexose transporter HXT2: microarray RNA expression level
- IOC4 (YMR044W), Ioc4p: chromatin immunoprecipitation-chip, cellular response to heat
- STB2 (YMR053C), Stb2p: chromatin immunoprecipitation-chip
- STV1 (YMR054W), H(+)-transporting V0 sector ATPase subunit a: chromatin immunoprecipitation-chip
- ADE17 (YMR120C), bifunctional phosphoribosylaminoimidazolecarboxamide formyltransferase/IMP cyclohydrolase ADE17: microarray RNA expression level
- GTO3 (YMR251W), omega-class glutathione transferase: chromatin immunoprecipitation-chip, cellular response to heat
- RIT1 (YMR283C), tRNA A64-2'-O-ribosylphosphate transferase: chromatin immunoprecipitation-chip
- YKU70 (YMR284W), ATP-dependent DNA helicase YKU70: chromatin immunoprecipitation-chip
- ADE4 (YMR300C), amidophosphoribosyltransferase: microarray RNA expression level
- CRZ1 (YNL027W), DNA-binding transcription factor CRZ1: chromatin immunoprecipitation-chip
- KTR5 (YNL029C), putative mannosyltransferase: chromatin immunoprecipitation-chip
- NCE103 (YNL036W), carbonate dehydratase NCE103: chromatin immunoprecipitation-chip
- IDH1 (YNL037C), isocitrate dehydrogenase (NAD(+)) IDH1: chromatin immunoprecipitation-chip
- YNL042W-B, uncharacterized protein: chromatin immunoprecipitation-chip
- YNL134C, uncharacterized protein: microarray RNA expression level
- YGP1 (YNL160W), Ygp1p: microarray RNA expression level
- YNL165W, uncharacterized protein: chromatin immunoprecipitation-chip, cellular response to heat
- BNI5 (YNL166C), Bni5p: chromatin immunoprecipitation-chip, cellular response to heat
- ADE12 (YNL220W), adenylosuccinate synthase: microarray RNA expression level
- ZWF1 (YNL241C), glucose-6-phosphate dehydrogenase: chromatin immunoprecipitation-chip
- PCL1 (YNL289W), Pcl1p: chromatin immunoprecipitation-chip, cellular response to heat
- ATG19 (YOL082W), Atg19p: chromatin immunoprecipitation-chip
- RRI2 (YOL117W), Rri2p: chromatin immunoprecipitation-chip
- MCH4 (YOL119C), Mch4p: chromatin immunoprecipitation-chip
- MDH2 (YOL126C), malate dehydrogenase MDH2: microarray RNA expression level
- RIB4 (YOL143C), lumazine synthase RIB4: microarray RNA expression level
- AKR2 (YOR034C), putative palmitoyltransferase AKR2: microarray RNA expression level
- CIN1 (YOR349W), Cin1p: chromatin immunoprecipitation-chip, cellular response to heat
- VTC3 (YPL019C), vacuolar transporter chaperone: microarray RNA expression level
- TRM44 (YPL030W), tRNA (uracil) methyltransferase: chromatin immunoprecipitation-chip, cellular response to heat
- GRX5 (YPL059W), monothiol glutaredoxin GRX5: chromatin immunoprecipitation-chip, cellular response to heat
- SSO1 (YPL232W), syntaxin: chromatin immunoprecipitation-chip, cellular response to heat
- YAR1 (YPL239W), Yar1p: chromatin immunoprecipitation-chip
- HSP82 (YPL240C), Hsp90 family chaperone HSP82: chromatin immunoprecipitation-chip
- HUT1 (YPL244C), UDP-galactose transporter HUT1: chromatin immunoprecipitation-chip, cellular response to heat
- SMK1 (YPR054W), mitogen-activated protein kinase SMK1: chromatin immunoprecipitation-chip, cellular response to heat
- PRE2 (YPR103W), proteasome core particle subunit beta 5: chromatin immunoprecipitation-chip, cellular response to heat
- CLB5 (YPR120C), B-type cyclin CLB5: chromatin immunoprecipitation-chip, cellular response to heat
